RHEA:23372: UDP-N-acetylmuramate--L-alanine ligase (part 1 of 3)

Enzyme classification: EC 6.3.2.8, UDP-N-acetylmuramate--L-alanine ligase
Equation: UDP-N-acetyl-alpha-D-muramate + L-alanine + ATP = UDP-N-acetyl-alpha-D-muramoyl-L-alanine + ADP + phosphate + H(+)
Left side:
- UDP-N-acetyl-alpha-D-muramate [UDP-N-acetyl-α-D-muramate(3−)]: CHEBI:70757; formula C20H28N3O19P2, charge -3; SMILES CC(=O)N[C@H]1[C@@H](OP(=O)([O-])OP(=O)([O-])OC[C@H]2O[C@@H](n3ccc(=O)[nH]c3=O)[C@H](O)[C@@H]2O)O[C@H](CO)[C@@H](O)[C@@H]1O[C@H](C)C(=O)[O-]
- L-alanine [L-alanine zwitterion]: CHEBI:57972; formula C3H7NO2, charge 0; SMILES C[C@H]([NH3+])C(=O)[O-]
- ATP [ATP(4−)]: CHEBI:30616; formula C10H12N5O13P3, charge -4; SMILES Nc1ncnc2c1ncn2[C@@H]1O[C@H](COP(=O)([O-])OP(=O)([O-])OP(=O)([O-])[O-])[C@@H](O)[C@H]1O
Right side:
- UDP-N-acetyl-alpha-D-muramoyl-L-alanine [UDP-N-acetyl-α-D-muramoyl-L-alaninate(3−)]: CHEBI:83898; formula C23H33N4O20P2, charge -3; SMILES CC(=O)N[C@H]1[C@@H](OP(=O)([O-])OP(=O)([O-])OC[C@H]2O[C@@H](n3ccc(=O)[nH]c3=O)[C@H](O)[C@@H]2O)O[C@H](CO)[C@@H](O)[C@@H]1O[C@H](C)C(=O)N[C@@H](C)C(=O)[O-]
- ADP [ADP(3−)]: CHEBI:456216; formula C10H12N5O10P2, charge -3; SMILES Nc1ncnc2c1ncn2[C@@H]1O[C@H](COP(=O)([O-])OP(=O)([O-])[O-])[C@@H](O)[C@H]1O
- phosphate [hydrogenphosphate]: CHEBI:43474; formula HO4P, charge -2; SMILES O=P([O-])([O-])O
- H(+) [hydron]: CHEBI:15378; formula H, charge 1; SMILES [H+]
Reaction SMILES (left to right): CC(=O)N[C@H]1[C@@H](OP(=O)([O-])OP(=O)([O-])OC[C@H]2O[C@@H](N3C=CC(=O)NC3=O)[C@H](O)[C@@H]2O)O[C@H](CO)[C@@H](O)[C@@H]1O[C@H](C)C(=O)[O-].C[C@H]([NH3+])C(=O)[O-].NC1=NC=NC2=C1N=CN2[C@@H]1O[C@H](COP(=O)([O-])OP(=O)([O-])OP(=O)([O-])[O-])[C@@H](O)[C@H]1O>>CC(=O)N[C@H]1[C@@H](OP(=O)([O-])OP(=O)([O-])OC[C@H]2O[C@@H](N3C=CC(=O)NC3=O)[C@H](O)[C@@H]2O)O[C@H](CO)[C@@H](O)[C@@H]1O[C@H](C)C(=O)N[C@@H](C)C(=O)[O-].NC1=NC=NC2=C1N=CN2[C@@H]1O[C@H](COP(=O)([O-])OP(=O)([O-])[O-])[C@@H](O)[C@H]1O.O=P([O-])([O-])O.[H+]
Status: approved, chemically balanced.
Gene Ontology function: GO:0008763 UDP-N-acetylmuramate-L-alanine ligase activity
Cross-references: EcoCyc UDP-NACMUR-ALA-LIG-RXN; MetaCyc UDP-NACMUR-ALA-LIG-RXN; KEGG R03193

Enzymes curated in Swiss-Prot (679 proteins, 679 organisms):
- Escherichia coli (strain K12): murC, UDP-N-acetylmuramate--L-alanine ligase (P17952; physiological direction left-to-right; experimental; PMID:7601127, PMID:8634272)
- Staphylococcus aureus (strain NCTC 8325 / PS 47): murC, UDP-N-acetylmuramate--L-alanine ligase (Q2FXJ0; experimental; PMID:20659527)
- Acaryochloris marina (strain MBIC 11017): murC, UDP-N-acetylmuramate--L-alanine ligase (B0CCD6; by sequence model)
- Acetivibrio thermocellus (strain ATCC 27405 / DSM 1237 / JCM 9322 / NBRC 103400 / NCIMB 10682 / NRRL B-4536 / VPI 7372) (Clostridium thermocellum): murC, UDP-N-acetylmuramate--L-alanine ligase (A3DIP6; by sequence model)
- Acidiphilium cryptum (strain JF-5): murC, UDP-N-acetylmuramate--L-alanine ligase (A5FUL1; by sequence model)
- Acidithiobacillus ferrooxidans (strain ATCC 23270 / DSM 14882 / CIP 104768 / NCIMB 8455) (Ferrobacillus ferrooxidans (strain ATCC 23270)): murC, UDP-N-acetylmuramate--L-alanine ligase (B7J3V1; by sequence model)
- Acidithiobacillus ferrooxidans (strain ATCC 53993 / BNL-5-31) (Leptospirillum ferrooxidans (ATCC 53993)): murC, UDP-N-acetylmuramate--L-alanine ligase (B5ELC2; by sequence model)
- Acidobacterium capsulatum (strain ATCC 51196 / DSM 11244 / BCRC 80197 / JCM 7670 / NBRC 15755 / NCIMB 13165 / 161): murC, UDP-N-acetylmuramate--L-alanine ligase (C1F455; by sequence model)
- Acidothermus cellulolyticus (strain ATCC 43068 / DSM 8971 / 11B): murC, UDP-N-acetylmuramate--L-alanine ligase (A0LTM4; by sequence model)
- Acidovorax ebreus (strain TPSY) (Diaphorobacter sp. (strain TPSY)): murC, UDP-N-acetylmuramate--L-alanine ligase (B9MFR1; by sequence model)
- Acidovorax sp. (strain JS42): murC, UDP-N-acetylmuramate--L-alanine ligase (A1WC05; by sequence model)
- Acinetobacter baumannii (strain AB0057): murC, UDP-N-acetylmuramate--L-alanine ligase (B7ICE4; by sequence model)
- Acinetobacter baumannii (strain AB307-0294): murC, UDP-N-acetylmuramate--L-alanine ligase (B7GV74; by sequence model)
- Acinetobacter baumannii (strain ACICU): murC, UDP-N-acetylmuramate--L-alanine ligase (B2I1J4; by sequence model)
- Acinetobacter baumannii (strain ATCC 17978 / DSM 105126 / CIP 53.77 / LMG 1025 / NCDC KC755 / 5377): murC, UDP-N-acetylmuramate--L-alanine ligase (A3M9Y0; by sequence model)
- Acinetobacter baumannii (strain AYE): murC, UDP-N-acetylmuramate--L-alanine ligase (B0V9F6; by sequence model)
- Acinetobacter baumannii (strain SDF): murC, UDP-N-acetylmuramate--L-alanine ligase (B0VNZ8; by sequence model)
- Acinetobacter baylyi (strain ATCC 33305 / BD413 / ADP1): murC, UDP-N-acetylmuramate--L-alanine ligase (Q6F704; by sequence model)
- Actinobacillus pleuropneumoniae serotype 3 (strain JL03): murC, UDP-N-acetylmuramate--L-alanine ligase (B0BRH8; by sequence model)
- Actinobacillus pleuropneumoniae serotype 5b (strain L20): murC, UDP-N-acetylmuramate--L-alanine ligase (A3MY91; by sequence model)
- Actinobacillus pleuropneumoniae serotype 7 (strain AP76): murC, UDP-N-acetylmuramate--L-alanine ligase (B3GZK9; by sequence model)
- Actinobacillus succinogenes (strain ATCC 55618 / DSM 22257 / CCUG 43843 / 130Z): murC, UDP-N-acetylmuramate--L-alanine ligase (A6VQN2; by sequence model)
- Aeromonas hydrophila subsp. hydrophila (strain ATCC 7966 / DSM 30187 / BCRC 13018 / CCUG 14551 / JCM 1027 / KCTC 2358 / NCIMB 9240 / NCTC 8049): murC, UDP-N-acetylmuramate--L-alanine ligase (A0KPX1; by sequence model)
- Aeromonas salmonicida (strain A449): murC, UDP-N-acetylmuramate--L-alanine ligase (A4SI57; by sequence model)
- Agathobacter rectalis (strain ATCC 33656 / DSM 3377 / JCM 17463 / KCTC 5835 / VPI 0990) (Eubacterium rectale): murC, UDP-N-acetylmuramate--L-alanine ligase (C4ZBV1; by sequence model)
- Agrobacterium fabrum (strain C58 / ATCC 33970) (Agrobacterium tumefaciens (strain C58)): murC, UDP-N-acetylmuramate--L-alanine ligase (Q8UDM9; by sequence model)
- Albidiferax ferrireducens (strain ATCC BAA-621 / DSM 15236 / T118) (Rhodoferax ferrireducens): murC, UDP-N-acetylmuramate--L-alanine ligase (Q21SX0; by sequence model)
- Alcanivorax borkumensis (strain ATCC 700651 / DSM 11573 / NCIMB 13689 / SK2): murC, UDP-N-acetylmuramate--L-alanine ligase (Q0VS01; by sequence model)
- Aliivibrio fischeri (strain ATCC 700601 / ES114) (Vibrio fischeri): murC, UDP-N-acetylmuramate--L-alanine ligase (Q5E2Q1; by sequence model)
- Aliivibrio fischeri (strain MJ11) (Vibrio fischeri): murC, UDP-N-acetylmuramate--L-alanine ligase (B5FB34; by sequence model)
- Aliivibrio salmonicida (strain LFI1238) (Vibrio salmonicida (strain LFI1238)): murC, UDP-N-acetylmuramate--L-alanine ligase (B6ELH4; by sequence model)
- Alkalilimnicola ehrlichii (strain ATCC BAA-1101 / DSM 17681 / MLHE-1): murC, UDP-N-acetylmuramate--L-alanine ligase (Q0A6K3; by sequence model)
- Alkaliphilus metalliredigens (strain QYMF): murC, UDP-N-acetylmuramate--L-alanine ligase (A6TJM2; by sequence model)
- Alkaliphilus oremlandii (strain OhILAs) (Clostridium oremlandii (strain OhILAs)): murC, UDP-N-acetylmuramate--L-alanine ligase (A8MK48; by sequence model)
- Anaeromyxobacter dehalogenans (strain 2CP-C): murC, UDP-N-acetylmuramate--L-alanine ligase (Q2IG30; by sequence model)
- Anaeromyxobacter dehalogenans (strain ATCC BAA-258 / DSM 21875 / 2CP-1): murC, UDP-N-acetylmuramate--L-alanine ligase (B8J8E9; by sequence model)
- Anaeromyxobacter sp. (strain Fw109-5): murC, UDP-N-acetylmuramate--L-alanine ligase (A7HH68; by sequence model)
- Anaeromyxobacter sp. (strain K): murC, UDP-N-acetylmuramate--L-alanine ligase (B4UES2; by sequence model)
- Anoxybacillus flavithermus (strain DSM 21510 / WK1): murC, UDP-N-acetylmuramate--L-alanine ligase (B7GK78; by sequence model)
- Aquifex aeolicus (strain VF5): murC, UDP-N-acetylmuramate--L-alanine ligase (O67373; by sequence model)
- Aromatoleum aromaticum (strain DSM 19018 / LMG 30748 / EbN1) (Azoarcus sp. (strain EbN1)): murC, UDP-N-acetylmuramate--L-alanine ligase (Q5P6Z7; by sequence model)
- Arthrobacter sp. (strain FB24): murC, UDP-N-acetylmuramate--L-alanine ligase (A0JV95; by sequence model)
- Azoarcus olearius: murC, UDP-N-acetylmuramate--L-alanine ligase (A1K3U7; by sequence model)
- Azorhizobium caulinodans (strain ATCC 43989 / DSM 5975 / JCM 20966 / LMG 6465 / NBRC 14845 / NCIMB 13405 / ORS 571): murC, UDP-N-acetylmuramate--L-alanine ligase (A8HZ95; by sequence model)
- Azotobacter vinelandii (strain DJ / ATCC BAA-1303): murC, UDP-N-acetylmuramate--L-alanine ligase (C1DQA0; by sequence model)
- Bacillus anthracis: murC, UDP-N-acetylmuramate--L-alanine ligase (Q81KQ2; by sequence model)
- Bacillus anthracis (strain A0248): murC, UDP-N-acetylmuramate--L-alanine ligase (C3PBF0; by sequence model)
- Bacillus anthracis (strain CDC 684 / NRRL 3495): murC, UDP-N-acetylmuramate--L-alanine ligase (C3L9Z3; by sequence model)
- Bacillus cereus (strain 03BB102): murC, UDP-N-acetylmuramate--L-alanine ligase (C1EV43; by sequence model)
- Bacillus cereus (strain AH187): murC, UDP-N-acetylmuramate--L-alanine ligase (B7HSM3; by sequence model)
- Bacillus cereus (strain AH820): murC, UDP-N-acetylmuramate--L-alanine ligase (B7JS63; by sequence model)
- Bacillus cereus (strain ATCC 10987 / NRS 248): murC, UDP-N-acetylmuramate--L-alanine ligase (P61675; by sequence model)
- Bacillus cereus (strain ATCC 14579 / DSM 31 / CCUG 7414 / JCM 2152 / NBRC 15305 / NCIMB 9373 / NCTC 2599 / NRRL B-3711): murC, UDP-N-acetylmuramate--L-alanine ligase (Q816X6; by sequence model)
- Bacillus cereus (strain B4264): murC, UDP-N-acetylmuramate--L-alanine ligase (B7H746; by sequence model)
- Bacillus cereus (strain G9842): murC, UDP-N-acetylmuramate--L-alanine ligase (B7IKV4; by sequence model)
- Bacillus cereus (strain Q1): murC, UDP-N-acetylmuramate--L-alanine ligase (B9J189; by sequence model)
- Bacillus cereus (strain ZK / E33L): murC, UDP-N-acetylmuramate--L-alanine ligase (Q633A2; by sequence model)
- Bacillus cytotoxicus (strain DSM 22905 / CIP 110041 / 391-98 / NVH 391-98): murC, UDP-N-acetylmuramate--L-alanine ligase (A7GTV6; by sequence model)
- Bacillus licheniformis (strain ATCC 14580 / DSM 13 / JCM 2505 / CCUG 7422 / NBRC 12200 / NCIMB 9375 / NCTC 10341 / NRRL NRS-1264 / Gibson 46): murC, UDP-N-acetylmuramate--L-alanine ligase (Q65G22; by sequence model)
- Bacillus mycoides (strain KBAB4) (Bacillus weihenstephanensis): murC, UDP-N-acetylmuramate--L-alanine ligase (A9VKJ7; by sequence model)
- Bacillus pumilus (strain SAFR-032): murC, UDP-N-acetylmuramate--L-alanine ligase (A8FGB7; by sequence model)
- Bacillus subtilis (strain 168): murC, UDP-N-acetylmuramate--L-alanine ligase (P40778; by sequence model)
- Bacillus thuringiensis (strain Al Hakam): murC, UDP-N-acetylmuramate--L-alanine ligase (A0RJS6; by sequence model)
- Bacillus thuringiensis subsp. konkukian (strain 97-27): murC, UDP-N-acetylmuramate--L-alanine ligase (Q6HCJ2; by sequence model)
- Bacillus velezensis (strain DSM 23117 / BGSC 10A6 / LMG 26770 / FZB42) (Bacillus amyloliquefaciens subsp. plantarum): murC, UDP-N-acetylmuramate--L-alanine ligase (A7Z7S3; by sequence model)
- Bartonella bacilliformis (strain ATCC 35685 / KC583 / Herrer 020/F12,63): murC, UDP-N-acetylmuramate--L-alanine ligase (A1UTC4; by sequence model)
- Bartonella henselae (strain ATCC 49882 / DSM 28221 / CCUG 30454 / Houston 1) (Rochalimaea henselae): murC, UDP-N-acetylmuramate--L-alanine ligase (Q6G2Q6; by sequence model)
- Bartonella quintana (strain Toulouse) (Rochalimaea quintana): murC, UDP-N-acetylmuramate--L-alanine ligase (Q6G125; by sequence model)
- Bartonella tribocorum (strain DSM 28219 / CCUG 45778 / CIP 105476 / IBS 506): murC, UDP-N-acetylmuramate--L-alanine ligase (A9IWA4; by sequence model)
- Baumannia cicadellinicola subsp. Homalodisca coagulata: murC, UDP-N-acetylmuramate--L-alanine ligase (Q1LSW6; by sequence model)
- Bdellovibrio bacteriovorus (strain ATCC 15356 / DSM 50701 / NCIMB 9529 / HD100): murC, UDP-N-acetylmuramate--L-alanine ligase (P61676; by sequence model)
- Beijerinckia indica subsp. indica (strain ATCC 9039 / DSM 1715 / NCIMB 8712): murC, UDP-N-acetylmuramate--L-alanine ligase (B2IGG1; by sequence model)
- Bifidobacterium adolescentis (strain ATCC 15703 / DSM 20083 / NCTC 11814 / E194a): murC, UDP-N-acetylmuramate--L-alanine ligase (A1A2E8; by sequence model)
- Bifidobacterium longum (strain DJO10A): murC, UDP-N-acetylmuramate--L-alanine ligase (B3DQN2; by sequence model)
- Bifidobacterium longum (strain NCC 2705): murC, UDP-N-acetylmuramate--L-alanine ligase (Q8G4Q4; by sequence model)
- Bifidobacterium longum subsp. infantis (strain ATCC 15697 / DSM 20088 / JCM 1222 / NCTC 11817 / S12): murC, UDP-N-acetylmuramate--L-alanine ligase (B7GQ79; by sequence model)
- Blochmanniella floridana: murC, UDP-N-acetylmuramate--L-alanine ligase (Q7VQI7; by sequence model)
- Blochmanniella pennsylvanica (strain BPEN): murC, UDP-N-acetylmuramate--L-alanine ligase (Q493Q0; by sequence model)
- Bordetella avium (strain 197N): murC, UDP-N-acetylmuramate--L-alanine ligase (Q2KVG1; by sequence model)
- Bordetella bronchiseptica (strain ATCC BAA-588 / NCTC 13252 / RB50) (Alcaligenes bronchisepticus): murC, UDP-N-acetylmuramate--L-alanine ligase (Q7WFS3; by sequence model)
- Bordetella parapertussis (strain 12822 / ATCC BAA-587 / NCTC 13253): murC, UDP-N-acetylmuramate--L-alanine ligase (Q7W4B5; by sequence model)
- Bordetella pertussis (strain Tohama I / ATCC BAA-589 / NCTC 13251): murC, UDP-N-acetylmuramate--L-alanine ligase (Q7VUQ4; by sequence model)
- Bordetella petrii (strain ATCC BAA-461 / DSM 12804 / CCUG 43448 / CIP 107267 / Se-1111R): murC, UDP-N-acetylmuramate--L-alanine ligase (A9I4V6; by sequence model)
- Borrelia garinii subsp. bavariensis (strain ATCC BAA-2496 / DSM 23469 / PBi) (Borreliella bavariensis): murC, UDP-N-acetylmuramate--L-alanine ligase (Q65ZV7; by sequence model)
- Borreliella afzelii (strain PKo) (Borrelia afzelii): murC, UDP-N-acetylmuramate--L-alanine ligase (Q0SM34; by sequence model)
- Borreliella burgdorferi (strain ATCC 35210 / DSM 4680 / CIP 102532 / B31) (Borrelia burgdorferi): murC, UDP-N-acetylmuramate--L-alanine ligase (O51757; by sequence model)
- Brachyspira hyodysenteriae (strain ATCC 49526 / WA1): murC, UDP-N-acetylmuramate--L-alanine ligase (C0QXF2; by sequence model)
- Bradyrhizobium diazoefficiens (strain JCM 10833 / BCRC 13528 / IAM 13628 / NBRC 14792 / USDA 110): murC, UDP-N-acetylmuramate--L-alanine ligase (Q89FU8; by sequence model)
- Bradyrhizobium sp. (strain BTAi1 / ATCC BAA-1182): murC, UDP-N-acetylmuramate--L-alanine ligase (A5EPK1; by sequence model)
- Bradyrhizobium sp. (strain ORS 278): murC, UDP-N-acetylmuramate--L-alanine ligase (A4YZK2; by sequence model)
- Brevibacillus brevis (strain 47 / JCM 6285 / NBRC 100599): murC, UDP-N-acetylmuramate--L-alanine ligase (C0ZAJ4; by sequence model)
- Brucella abortus (strain 2308): murC, UDP-N-acetylmuramate--L-alanine ligase (Q2YLY6; by sequence model)
- Brucella abortus (strain S19): murC, UDP-N-acetylmuramate--L-alanine ligase (B2S6Q3; by sequence model)
- Brucella abortus biovar 1 (strain 9-941): murC, UDP-N-acetylmuramate--L-alanine ligase (Q57C79; by sequence model)
- Brucella anthropi (strain ATCC 49188 / DSM 6882 / CCUG 24695 / JCM 21032 / LMG 3331 / NBRC 15819 / NCTC 12168 / Alc 37) (Ochrobactrum anthropi): murC, UDP-N-acetylmuramate--L-alanine ligase (A6WZQ7; by sequence model)
- Brucella canis (strain ATCC 23365 / NCTC 10854 / RM-666): murC, UDP-N-acetylmuramate--L-alanine ligase (A9M689; by sequence model)
- Brucella melitensis biotype 1 (strain ATCC 23456 / CCUG 17765 / NCTC 10094 / 16M): murC, UDP-N-acetylmuramate--L-alanine ligase (P65468; by sequence model)
- Brucella melitensis biotype 2 (strain ATCC 23457): murC, UDP-N-acetylmuramate--L-alanine ligase (C0RE69; by sequence model)
- Brucella ovis (strain ATCC 25840 / 63/290 / NCTC 10512): murC, UDP-N-acetylmuramate--L-alanine ligase (A5VRH6; by sequence model)
- Brucella suis (strain ATCC 23445 / NCTC 10510): murC, UDP-N-acetylmuramate--L-alanine ligase (B0CHL9; by sequence model)
- Brucella suis biovar 1 (strain 1330): murC, UDP-N-acetylmuramate--L-alanine ligase (P65469; by sequence model)
- Buchnera aphidicola subsp. Acyrthosiphon pisum (strain 5A): murC, UDP-N-acetylmuramate--L-alanine ligase (B8D913; by sequence model)
- Buchnera aphidicola subsp. Acyrthosiphon pisum (strain APS) (Acyrthosiphon pisum symbiotic bacterium): murC, UDP-N-acetylmuramate--L-alanine ligase (P57310; by sequence model)
- Buchnera aphidicola subsp. Acyrthosiphon pisum (strain Tuc7): murC, UDP-N-acetylmuramate--L-alanine ligase (B8D7B8; by sequence model)
- Buchnera aphidicola subsp. Baizongia pistaciae (strain Bp): murC, UDP-N-acetylmuramate--L-alanine ligase (P59418; by sequence model)
- Buchnera aphidicola subsp. Schizaphis graminum (strain Sg): murC, UDP-N-acetylmuramate--L-alanine ligase (O51926; by sequence model)
- Burkholderia ambifaria (strain ATCC BAA-244 / DSM 16087 / CCUG 44356 / LMG 19182 / AMMD) (Burkholderia cepacia (strain AMMD)): murC, UDP-N-acetylmuramate--L-alanine ligase (Q0BIK0; by sequence model)
- Burkholderia ambifaria (strain MC40-6): murC, UDP-N-acetylmuramate--L-alanine ligase (B1YSS5; by sequence model)
- Burkholderia cenocepacia (strain ATCC BAA-245 / DSM 16553 / LMG 16656 / NCTC 13227 / J2315 / CF5610) (Burkholderia cepacia (strain J2315)): murC, UDP-N-acetylmuramate--L-alanine ligase (B4E6J1; by sequence model)
- Burkholderia cenocepacia (strain HI2424): murC, UDP-N-acetylmuramate--L-alanine ligase (A0K487; by sequence model)
- Burkholderia lata (strain ATCC 17760 / DSM 23089 / LMG 22485 / NCIMB 9086 / R18194 / 383): murC, UDP-N-acetylmuramate--L-alanine ligase (Q39JW9; by sequence model)
- Burkholderia mallei (strain ATCC 23344): murC, UDP-N-acetylmuramate--L-alanine ligase (Q62GS8; by sequence model)
- Burkholderia mallei (strain NCTC 10229): murC, UDP-N-acetylmuramate--L-alanine ligase (A2S5U4; by sequence model)
- Burkholderia mallei (strain NCTC 10247): murC, UDP-N-acetylmuramate--L-alanine ligase (A3MR64; by sequence model)
- Burkholderia mallei (strain SAVP1): murC, UDP-N-acetylmuramate--L-alanine ligase (A1V0R7; by sequence model)
- Burkholderia multivorans (strain ATCC 17616 / 249): murC, UDP-N-acetylmuramate--L-alanine ligase (A9AI95; by sequence model)
- Burkholderia orbicola (strain AU 1054): murC, UDP-N-acetylmuramate--L-alanine ligase (Q1BZG2; by sequence model)
- Burkholderia orbicola (strain MC0-3): murC, UDP-N-acetylmuramate--L-alanine ligase (B1JV79; by sequence model)
- Burkholderia pseudomallei (strain 1106a): murC, UDP-N-acetylmuramate--L-alanine ligase (A3NZL4; by sequence model)
- Burkholderia pseudomallei (strain 1710b): murC, UDP-N-acetylmuramate--L-alanine ligase (Q3JND9; by sequence model)
- Burkholderia pseudomallei (strain 668): murC, UDP-N-acetylmuramate--L-alanine ligase (A3NDW3; by sequence model)
- Burkholderia pseudomallei (strain K96243): murC, UDP-N-acetylmuramate--L-alanine ligase (Q63QJ8; by sequence model)
- Burkholderia thailandensis (strain ATCC 700388 / DSM 13276 / CCUG 48851 / CIP 106301 / E264): murC, UDP-N-acetylmuramate--L-alanine ligase (Q2SZI2; by sequence model)
- Burkholderia vietnamiensis (strain G4 / LMG 22486) (Burkholderia cepacia (strain R1808)): murC, UDP-N-acetylmuramate--L-alanine ligase (A4JB95; by sequence model)
- Caldanaerobacter subterraneus subsp. tengcongensis (strain DSM 15242 / JCM 11007 / NBRC 100824 / MB4) (Thermoanaerobacter tengcongensis): murC, UDP-N-acetylmuramate--L-alanine ligase (Q8R749; by sequence model)
- Caldicellulosiruptor bescii (strain ATCC BAA-1888 / DSM 6725 / KCTC 15123 / Z-1320) (Anaerocellum thermophilum): murC, UDP-N-acetylmuramate--L-alanine ligase (B9MND8; by sequence model)
- Caldicellulosiruptor saccharolyticus (strain ATCC 43494 / DSM 8903 / Tp8T 6331): murC, UDP-N-acetylmuramate--L-alanine ligase (A4XGE5; by sequence model)
- Campylobacter curvus (strain 525.92): murC, UDP-N-acetylmuramate--L-alanine ligase (A7GX33; by sequence model)
- Campylobacter jejuni (strain RM1221): murC, UDP-N-acetylmuramate--L-alanine ligase (Q5HU47; by sequence model)
- Campylobacter jejuni subsp. doylei (strain ATCC BAA-1458 / RM4099 / 269.97): murC, UDP-N-acetylmuramate--L-alanine ligase (A7H2V3; by sequence model)
- Campylobacter jejuni subsp. jejuni serotype O:2 (strain ATCC 700819 / NCTC 11168): murC, UDP-N-acetylmuramate--L-alanine ligase (Q9PNN7; by sequence model)
- Campylobacter jejuni subsp. jejuni serotype O:23/36 (strain 81-176): murC, UDP-N-acetylmuramate--L-alanine ligase (A1W043; by sequence model)
- Campylobacter jejuni subsp. jejuni serotype O:6 (strain 81116 / NCTC 11828): murC, UDP-N-acetylmuramate--L-alanine ligase (A8FMA8; by sequence model)
- Carboxydothermus hydrogenoformans (strain ATCC BAA-161 / DSM 6008 / Z-2901): murC, UDP-N-acetylmuramate--L-alanine ligase (Q3AAE7; by sequence model)
- Caulobacter sp. (strain K31): murC, UDP-N-acetylmuramate--L-alanine ligase (B0T827; by sequence model)
- Caulobacter vibrioides (strain ATCC 19089 / CIP 103742 / CB 15) (Caulobacter crescentus): murC, UDP-N-acetylmuramate--L-alanine ligase (Q9A5A6; by sequence model)
- Caulobacter vibrioides (strain NA1000 / CB15N) (Caulobacter crescentus): murC, UDP-N-acetylmuramate--L-alanine ligase (B8H086; by sequence model)
- Cereibacter sphaeroides (strain ATCC 17023 / DSM 158 / JCM 6121 / CCUG 31486 / LMG 2827 / NBRC 12203 / NCIMB 8253 / ATH 2.4.1.) (Rhodobacter sphaeroides): murC, UDP-N-acetylmuramate--L-alanine ligase (Q3J4M1; by sequence model)
- Cereibacter sphaeroides (strain ATCC 17025 / ATH 2.4.3) (Rhodobacter sphaeroides): murC, UDP-N-acetylmuramate--L-alanine ligase (A4WQD6; by sequence model)
- Cereibacter sphaeroides (strain ATCC 17029 / ATH 2.4.9) (Rhodobacter sphaeroides): murC, UDP-N-acetylmuramate--L-alanine ligase (A3PHS9; by sequence model)
- Cereibacter sphaeroides (strain KD131 / KCTC 12085) (Rhodobacter sphaeroides): murC, UDP-N-acetylmuramate--L-alanine ligase (B9KNK0; by sequence model)
- Chelativorans sp. (strain BNC1): murC, UDP-N-acetylmuramate--L-alanine ligase (Q11GS6; by sequence model)
- Chlamydia caviae (strain ATCC VR-813 / DSM 19441 / 03DC25 / GPIC) (Chlamydophila caviae): murC/ddlA, Bifunctional enzyme MurC/Ddl (Q821S4)
- Chlamydia muridarum (strain MoPn / Nigg): murC/ddl, Bifunctional enzyme MurC/Ddl (Q9PLG1)
- Chlamydia pneumoniae (Chlamydophila pneumoniae): murC/ddl, Bifunctional enzyme MurC/Ddl (Q9Z701)
- Chlamydia trachomatis serovar D (strain ATCC VR-885 / DSM 19411 / UW-3/Cx): murC/ddl, Bifunctional enzyme MurC/Ddl (O84767)
- Chlorobaculum parvum (strain DSM 263 / NCIMB 8327) (Chlorobium vibrioforme subsp. thiosulfatophilum): murC, UDP-N-acetylmuramate--L-alanine ligase (B3QLW3; by sequence model)
- Chlorobaculum tepidum (strain ATCC 49652 / DSM 12025 / NBRC 103806 / TLS) (Chlorobium tepidum): murC, UDP-N-acetylmuramate--L-alanine ligase (Q8KGD5; by sequence model)
- Chlorobium chlorochromatii (strain CaD3): murC, UDP-N-acetylmuramate--L-alanine ligase (Q3ANV2; by sequence model)
- Chlorobium limicola (strain DSM 245 / NBRC 103803 / 6330): murC, UDP-N-acetylmuramate--L-alanine ligase (B3EIK7; by sequence model)
- Chlorobium luteolum (strain DSM 273 / BCRC 81028 / 2530) (Pelodictyon luteolum): murC, UDP-N-acetylmuramate--L-alanine ligase (Q3B130; by sequence model)
- Chlorobium phaeobacteroides (strain BS1): murC, UDP-N-acetylmuramate--L-alanine ligase (B3EQB7; by sequence model)
- Chlorobium phaeobacteroides (strain DSM 266 / SMG 266 / 2430): murC, UDP-N-acetylmuramate--L-alanine ligase (A1BJX7; by sequence model)
- Chlorobium phaeovibrioides (strain DSM 265 / 1930) (Prosthecochloris vibrioformis (strain DSM 265)): murC, UDP-N-acetylmuramate--L-alanine ligase (A4SH01; by sequence model)
- Chloroflexus aggregans (strain MD-66 / DSM 9485): murC, UDP-N-acetylmuramate--L-alanine ligase (B8G5Y3; by sequence model)
- Chloroflexus aurantiacus (strain ATCC 29366 / DSM 635 / J-10-fl): murC, UDP-N-acetylmuramate--L-alanine ligase (A9WG70; by sequence model)
- Christiangramia forsetii (strain DSM 17595 / CGMCC 1.15422 / KT0803) (Gramella forsetii): murC, UDP-N-acetylmuramate--L-alanine ligase (A0M526; by sequence model)
- Chromobacterium violaceum (strain ATCC 12472 / DSM 30191 / JCM 1249 / CCUG 213 / NBRC 12614 / NCIMB 9131 / NCTC 9757 / MK): murC, UDP-N-acetylmuramate--L-alanine ligase (Q7NQ00; by sequence model)
- Chromohalobacter israelensis (strain ATCC BAA-138 / DSM 3043 / CIP 106854 / NCIMB 13768 / 1H11) (Chromohalobacter salexigens): murC, UDP-N-acetylmuramate--L-alanine ligase (Q1QVG8; by sequence model)
- Citrifermentans bemidjiense (strain ATCC BAA-1014 / DSM 16622 / JCM 12645 / Bem) (Geobacter bemidjiensis): murC, UDP-N-acetylmuramate--L-alanine ligase (B5EBQ2; by sequence model)
- Citrobacter koseri (strain ATCC BAA-895 / CDC 4225-83 / SGSC4696): murC, UDP-N-acetylmuramate--L-alanine ligase (A8ALK5; by sequence model)
- Clavibacter michiganensis subsp. michiganensis (strain NCPPB 382): murC, UDP-N-acetylmuramate--L-alanine ligase (A5CS50; by sequence model)
- Clavibacter sepedonicus (Clavibacter michiganensis subsp. sepedonicus): murC, UDP-N-acetylmuramate--L-alanine ligase (B0RIJ4; by sequence model)
- Clostridioides difficile (strain 630) (Peptoclostridium difficile): murC, UDP-N-acetylmuramate--L-alanine ligase (Q181B7; by sequence model)
- Clostridium acetobutylicum (strain ATCC 824 / DSM 792 / JCM 1419 / IAM 19013 / LMG 5710 / NBRC 13948 / NRRL B-527 / VKM B-1787 / 2291 / W): murC, UDP-N-acetylmuramate--L-alanine ligase (Q97E89; by sequence model)
- Clostridium beijerinckii (strain ATCC 51743 / NCIMB 8052) (Clostridium acetobutylicum): murC, UDP-N-acetylmuramate--L-alanine ligase (A6LPI8; by sequence model)
- Clostridium botulinum (strain 657 / Type Ba4): murC, UDP-N-acetylmuramate--L-alanine ligase (C3KWA4; by sequence model)
- Clostridium botulinum (strain ATCC 19397 / Type A): murC, UDP-N-acetylmuramate--L-alanine ligase (A7FPH5; by sequence model)
- Clostridium botulinum (strain Alaska E43 / Type E3): murC, UDP-N-acetylmuramate--L-alanine ligase (B2UXS3; by sequence model)
- Clostridium botulinum (strain Eklund 17B / Type B): murC, UDP-N-acetylmuramate--L-alanine ligase (B2TI04; by sequence model)
- Clostridium botulinum (strain Hall / ATCC 3502 / NCTC 13319 / Type A): murC, UDP-N-acetylmuramate--L-alanine ligase (A5I7S3; by sequence model)
- Clostridium botulinum (strain Kyoto / Type A2): murC, UDP-N-acetylmuramate--L-alanine ligase (C1FNF4; by sequence model)
- Clostridium botulinum (strain Langeland / NCTC 10281 / Type F): murC, UDP-N-acetylmuramate--L-alanine ligase (A7GJE2; by sequence model)
- Clostridium botulinum (strain Loch Maree / Type A3): murC, UDP-N-acetylmuramate--L-alanine ligase (B1KTF0; by sequence model)
- Clostridium botulinum (strain Okra / Type B1): murC, UDP-N-acetylmuramate--L-alanine ligase (B1IH05; by sequence model)
- Clostridium kluyveri (strain ATCC 8527 / DSM 555 / NBRC 12016 / NCIMB 10680 / K1): murC, UDP-N-acetylmuramate--L-alanine ligase (A5N4I2; by sequence model)
- Clostridium kluyveri (strain NBRC 12016): murC, UDP-N-acetylmuramate--L-alanine ligase (B9DY44; by sequence model)
- Clostridium novyi (strain NT): murC, UDP-N-acetylmuramate--L-alanine ligase (A0PXK5; by sequence model)
- Clostridium perfringens (strain 13 / Type A): murC, UDP-N-acetylmuramate--L-alanine ligase (Q8XHJ0; by sequence model)
- Clostridium perfringens (strain ATCC 13124 / DSM 756 / JCM 1290 / NCIMB 6125 / NCTC 8237 / Type A): murC, UDP-N-acetylmuramate--L-alanine ligase (Q0TMG0; by sequence model)
- Clostridium perfringens (strain SM101 / Type A): murC, UDP-N-acetylmuramate--L-alanine ligase (Q0SQ58; by sequence model)
- Clostridium tetani (strain Massachusetts / E88): murC, UDP-N-acetylmuramate--L-alanine ligase (Q899J1; by sequence model)
- Colwellia psychrerythraea (strain 34H / ATCC BAA-681) (Vibrio psychroerythus): murC, UDP-N-acetylmuramate--L-alanine ligase (Q47VR0; by sequence model)
- Corynebacterium aurimucosum (strain ATCC 700975 / DSM 44827 / CIP 107346 / CN-1) (Corynebacterium nigricans): murC, UDP-N-acetylmuramate--L-alanine ligase (C3PHF5; by sequence model)
- Corynebacterium diphtheriae (strain ATCC 700971 / NCTC 13129 / Biotype gravis): murC, UDP-N-acetylmuramate--L-alanine ligase (P61677; by sequence model)
- Corynebacterium efficiens (strain DSM 44549 / YS-314 / AJ 12310 / JCM 11189 / NBRC 100395): murC, UDP-N-acetylmuramate--L-alanine ligase (Q8FNU1; by sequence model)
- Corynebacterium glutamicum (strain ATCC 13032 / DSM 20300 / JCM 1318 / BCRC 11384 / CCUG 27702 / LMG 3730 / NBRC 12168 / NCIMB 10025 / NRRL B-2784 / 534): murC, UDP-N-acetylmuramate--L-alanine ligase (P94335; by sequence model)
- Corynebacterium glutamicum (strain R): murC, UDP-N-acetylmuramate--L-alanine ligase (A4QFM2; by sequence model)
- Corynebacterium jeikeium (strain K411): murC, UDP-N-acetylmuramate--L-alanine ligase (Q4JW94; by sequence model)
- Corynebacterium urealyticum (strain ATCC 43042 / DSM 7109): murC, UDP-N-acetylmuramate--L-alanine ligase (B1VHC3; by sequence model)
- Coxiella burnetii (strain CbuG_Q212) (Coxiella burnetii (strain Q212)): murC, UDP-N-acetylmuramate--L-alanine ligase (B6J2Q2; by sequence model)
- Coxiella burnetii (strain CbuK_Q154) (Coxiella burnetii (strain Q154)): murC, UDP-N-acetylmuramate--L-alanine ligase (B6J5K2; by sequence model)
- Coxiella burnetii (strain Dugway 5J108-111): murC, UDP-N-acetylmuramate--L-alanine ligase (A9KER2; by sequence model)
- Coxiella burnetii (strain RSA 331 / Henzerling II): murC, UDP-N-acetylmuramate--L-alanine ligase (A9NA45; by sequence model)
- Coxiella burnetii (strain RSA 493 / Nine Mile phase I): murC, UDP-N-acetylmuramate--L-alanine ligase (Q83F17; by sequence model)
- Crocosphaera subtropica (strain ATCC 51142 / BH68) (Cyanothece sp. (strain ATCC 51142)): murC, UDP-N-acetylmuramate--L-alanine ligase (B1WQL2; by sequence model)
- Cronobacter sakazakii (strain ATCC BAA-894) (Enterobacter sakazakii): murC, UDP-N-acetylmuramate--L-alanine ligase (A7MIF0; by sequence model)
- Cupriavidus metallidurans (strain ATCC 43123 / DSM 2839 / NBRC 102507 / CH34) (Ralstonia metallidurans): murC, UDP-N-acetylmuramate--L-alanine ligase (Q1LIM7; by sequence model)
- Cupriavidus necator (strain ATCC 17699 / DSM 428 / KCTC 22496 / NCIMB 10442 / H16 / Stanier 337) (Ralstonia eutropha): murC, UDP-N-acetylmuramate--L-alanine ligase (Q0K6M5; by sequence model)
- Cupriavidus pinatubonensis (strain JMP 134 / LMG 1197) (Cupriavidus necator (strain JMP 134)): murC, UDP-N-acetylmuramate--L-alanine ligase (Q46WZ5; by sequence model)
- Cupriavidus taiwanensis (strain DSM 17343 / BCRC 17206 / CCUG 44338 / CIP 107171 / LMG 19424 / R1) (Ralstonia taiwanensis (strain LMG 19424)): murC, UDP-N-acetylmuramate--L-alanine ligase (B3R6V8; by sequence model)
- Cutibacterium acnes (strain DSM 16379 / KPA171202) (Propionibacterium acnes): murC, UDP-N-acetylmuramate--L-alanine ligase (Q6A9Q1; by sequence model)
- Cyanothece sp. (strain PCC 7425 / ATCC 29141): murC, UDP-N-acetylmuramate--L-alanine ligase (B8HWY0; by sequence model)
- Cytophaga hutchinsonii (strain ATCC 33406 / DSM 1761 / CIP 103989 / NBRC 15051 / NCIMB 9469 / D465): murC, UDP-N-acetylmuramate--L-alanine ligase (Q11RH6; by sequence model)
- Dechloromonas aromatica (strain RCB): murC, UDP-N-acetylmuramate--L-alanine ligase (Q47AA5; by sequence model)
- Deinococcus geothermalis (strain DSM 11300 / CIP 105573 / AG-3a): murC, UDP-N-acetylmuramate--L-alanine ligase (Q1IXV8; by sequence model)
- Deinococcus radiodurans (strain ATCC 13939 / DSM 20539 / JCM 16871 / CCUG 27074 / LMG 4051 / NBRC 15346 / NCIMB 9279 / VKM B-1422 / R1): murC, UDP-N-acetylmuramate--L-alanine ligase (Q9RWN9; by sequence model)
- Delftia acidovorans (strain DSM 14801 / SPH-1): murC, UDP-N-acetylmuramate--L-alanine ligase (A9BUK7; by sequence model)
- Desulfatibacillum aliphaticivorans: murC, UDP-N-acetylmuramate--L-alanine ligase (B8FBR7; by sequence model)
- Desulfitobacterium hafniense (strain Y51): murC, UDP-N-acetylmuramate--L-alanine ligase (Q24ZG1; by sequence model)
- Desulforamulus reducens (strain ATCC BAA-1160 / DSM 100696 / MI-1) (Desulfotomaculum reducens): murC, UDP-N-acetylmuramate--L-alanine ligase (A4J2B2; by sequence model)
- Desulforapulum autotrophicum (strain ATCC 43914 / DSM 3382 / VKM B-1955 / HRM2) (Desulfobacterium autotrophicum): murC, UDP-N-acetylmuramate--L-alanine ligase (C0Q8P4; by sequence model)
- Desulfosudis oleivorans (strain DSM 6200 / JCM 39069 / Hxd3) (Desulfococcus oleovorans): murC, UDP-N-acetylmuramate--L-alanine ligase (A8ZXW2; by sequence model)
- Desulfotalea psychrophila (strain LSv54 / DSM 12343): murC, UDP-N-acetylmuramate--L-alanine ligase (Q6AJ54; by sequence model)
- Desulfovibrio desulfuricans (strain ATCC 27774 / DSM 6949 / MB): murC, UDP-N-acetylmuramate--L-alanine ligase (B8IZU2; by sequence model)
- Dichelobacter nodosus (strain VCS1703A): murC, UDP-N-acetylmuramate--L-alanine ligase (A5EY22; by sequence model)
- Dictyoglomus thermophilum (strain ATCC 35947 / DSM 3960 / H-6-12): murC, UDP-N-acetylmuramate--L-alanine ligase (B5YEL2; by sequence model)
- Dictyoglomus turgidum (strain DSM 6724 / Z-1310): murC, UDP-N-acetylmuramate--L-alanine ligase (B8E324; by sequence model)
- Dinoroseobacter shibae (strain DSM 16493 / NCIMB 14021 / DFL 12): murC, UDP-N-acetylmuramate--L-alanine ligase (A8LS63; by sequence model)
